CoV Non-structural protein 16
Class: protein
Family: Coronavirus (CoV) proteins

Ligands:
CoV nsp16 inhibitor 2a [PMID: 34257831] (inhibitor, inhibition; pIC50 8.4; sars-cov-2; PMID 34257831)
SS148 (inhibitor, inhibition; pIC50 6.0; sars-cov-2; PMID 36764586)
SS148 (inhibitor, inhibition; pIC50 5.9; sars-cov-2; PMID 36764586)
SS148 (inhibitor, inhibition; pIC50 5.8; mers-cov; PMID 36764586)
SS148 (inhibitor, inhibition; pIC50 6.0; sars-cov; PMID 36764586)
sinefungin (inhibitor, inhibition; pIC50 6.1; sars-cov; PMID 32709887)